Data on one enzyme class from the literature (BRENDA)

Natural substrates and products:
- (9Z,12Z)-octadec-9,12-dienoyl-[glycerolipid] + reduced acceptor + O2 -> (8E,10E,12Z)-octadec-8,10,12-trienoly-[glycerolipid] + acceptor + H2O (best substrate; product: i.e. calendic acid); Calendula officinalis [Qiu 2001]
- linoleoyl-[glycerolipid] + reduced acceptor + O2 -> (8E,10E,12Z)-octadeca-8,10,12-trienoyl-[glycerolipid] + acceptor + H2O (product: (8E,10E,12Z)-octadeca-8,10,12-trienoate is calendic acid); Calendula officinalis [Cahoon 2001]

Substrates and products:
- FADX is a bifunctional enzyme with robust desaturase/conjugase activity; Vernicia fordii [Dyer 2002]
- (6Z,9Z,12Z)-octadec-6,9,12-trienoyl-[glycerolipid] + reduced acceptor + O2 -> (6Z,9Z,11E,13E)-octadec-6,9,11,13-tetraenoyl -[glycerolipid] + acceptor + H2O; Vernicia fordii [Dyer 2002]
- (9Z)-hexadec-9-enoyl -[glycerolipid] + reduced acceptor + O2 -> (9Z,12E)-hexadec-9,12-dienoyl-[glycerolipid] + acceptor + H2O; Vernicia fordii [Dyer 2002]
- (9Z)-hexadec-9-enoyl-[glycerolipid] + reduced acceptor + O2 -> (8Z,10Z)-hexadec-8,10-dienoyl-[glycerolipid] + acceptor + H2O (weak activity); Calendula officinalis [Qiu 2001]
- (9Z)-octadec-9-enoyl-[glycerolipid] + reduced acceptor + O2 -> (8Z,10Z)-octadec-8,10-dienoyl-[glycerolipid] + acceptor + H2O (weak activity); Calendula officinalis [Qiu 2001]
- (9Z)-octadec-9-enoyl-[glycerolipid] + reduced acceptor + O2 -> (9Z,12E)-octadec-9,12-dienoyl-[glycerolipid] + acceptor + H2O; Vernicia fordii [Dyer 2002]
- (9Z,12Z)-octadec-9,12-dienoyl-[glycerolipid] + reduced acceptor + O2 -> (9Z,11Z,13Z)-octadec-9,12,13-trienoyl-[glycerolipid] + acceptor + H2O; Vernicia fordii [Dyer 2002]
- (9Z,12Z,15Z)-octadec-9,12,15-trienoyl-[glycerolipid] + reduced acceptor + O2 -> (9Z,11E,13E,15Z)-octadec-9,11,13,15-tetraenoyl-[glycerolipid] + acceptor + H2O; Vernicia fordii [Dyer 2002]

Function:
- physiological function (enzyme expression is occasionally associated with dramatic changes in morphology of the endoplasmic reticulum); Vernicia fordii [Dyer 2002]

Localisation:
- endoplasmic reticulum; Vernicia fordii [Dyer 2002]

Source tissue:
- not detected in seed; Vernicia fordii [Dyer 2002]
- seed; Vernicia fordii, Calendula officinalis [Dyer 2002, Cahoon 2001, Qiu 2001]

Subunits:
- x * 43600, calculated from amino acid sequence; Calendula officinalis [Qiu 2001]

Molecular weight:
- 43600 Da (x * 43600, calculated from amino acid sequence); Calendula officinalis [Qiu 2001]

Cloning:
- expressed in Nicotiana tabacum BY-2 cells and in Saccharomyces cerevisiae; Vernicia fordii [Dyer 2002]
- expressed in Saccharomyces cerevisiae strain AMY-2alpha; Calendula officinalis [Qiu 2001]
- expressed in somatic soybean embryos and in Saccharomyces cerevisiae INVSc1 cells; Calendula officinalis [Cahoon 2001]

Enzyme: EC 1.14.19.14: linoleoyl-lipid DELTA9 conjugase.
Synonyms: Fac2, FADX, FADX-1, FADX-2
MetaCyc pathways: calendate biosynthesis
Protein:
- Calendula officinalis [Qiu 2001]
- FAC2A (Q9FPP7), FAC2A (Q9FPP8); Calendula officinalis [Cahoon 2001]
- Q8GZC2; Vernicia fordii [Dyer 2002]
Names used:
- Fac2; Calendula officinalis [Qiu 2001]
- FADX; Vernicia fordii [Dyer 2002]
- FADX-1 (isoform); Calendula officinalis [Cahoon 2001]
- FADX-2 (isoform); Calendula officinalis [Cahoon 2001]

References:
[Dyer 2002] Dyer, J.M.; Chapital, D.C.; Kuan, J.C.; Mullen, R.T.; Turner, C.; McKeon, T.A.; Pepperman, A.B. Molecular analysis of a bifunctional fatty acid conjugase/desaturase from tung. Implications for the evolution of plant fatty acid diversity (2002), Plant Physiol., 130, 2027-2038.
[Cahoon 2001] Cahoon, E.; Ripp, K.; Hall, S.; Kinney, A. Formation of conjugated DELTA8,DELTA10-double bonds by DELTA12-oleic-acid desaturase-related enzymes. Biosynthetic origin of calendic acid (2001), J. Biol. Chem., 276, 2637-2643.
[Qiu 2001] Qiu, X.; Reed, D.; Hong, H.; MacKenzie, S.; Covello, P. Identification and analysis of a gene from Calendula officinalis encoding a fatty acid conjugase (2001), Plant Physiol., 125, 847-855.